Dexamethasone (part 4 of 41)
Homo sapiens, Comparative Toxicogenomics Database, MeSH D003907

- [INS protein co-treated with Dexamethasone co-treated with 1-Methyl-3-isobutylxanthine co-treated with Indomethacin co-treated with bisphenol F] results in increased expression of AP2A1 mRNA (PMID 28628672)
- [INS protein co-treated with Dexamethasone co-treated with 1-Methyl-3-isobutylxanthine co-treated with Indomethacin co-treated with bisphenol A] results in decreased expression of AP3B2 mRNA (PMID 28628672)
- [INS protein co-treated with Dexamethasone co-treated with 1-Methyl-3-isobutylxanthine co-treated with Indomethacin co-treated with bisphenol S] results in increased expression of AP3M2 mRNA (PMID 28628672)
- [INS protein co-treated with Dexamethasone co-treated with 1-Methyl-3-isobutylxanthine co-treated with Indomethacin co-treated with bisphenol F] results in increased expression of AP3S1 mRNA (PMID 28628672)
- [INS protein co-treated with Dexamethasone co-treated with 1-Methyl-3-isobutylxanthine co-treated with Indomethacin co-treated with bisphenol F] results in increased expression of AP3S2 mRNA (PMID 28628672)
- [INS protein co-treated with Dexamethasone co-treated with 1-Methyl-3-isobutylxanthine co-treated with Indomethacin co-treated with bisphenol F] results in decreased expression of AP5B1 mRNA (PMID 28628672)
- [INS protein co-treated with Dexamethasone co-treated with 1-Methyl-3-isobutylxanthine co-treated with Indomethacin co-treated with bisphenol S] results in decreased expression of AP5B1 mRNA (PMID 28628672)
- [INS protein co-treated with Dexamethasone co-treated with 1-Methyl-3-isobutylxanthine co-treated with Indomethacin co-treated with bisphenol A] results in increased expression of APCDD1 mRNA (PMID 28628672)
- [INS protein co-treated with Dexamethasone co-treated with 1-Methyl-3-isobutylxanthine co-treated with Indomethacin co-treated with bisphenol S] results in increased expression of APCDD1 mRNA (PMID 28628672)
- [INS protein co-treated with Dexamethasone co-treated with 1-Methyl-3-isobutylxanthine co-treated with Indomethacin] results in increased expression of APCDD1 mRNA (PMID 28628672)
- [INS protein co-treated with Dexamethasone co-treated with 1-Methyl-3-isobutylxanthine] results in increased expression of APCDD1 mRNA (PMID 28242765)
- [INS protein co-treated with Dexamethasone co-treated with 1-Methyl-3-isobutylxanthine co-treated with Indomethacin co-treated with bisphenol S] results in decreased expression of APEH mRNA (PMID 28628672)
- [INS protein co-treated with Dexamethasone co-treated with 1-Methyl-3-isobutylxanthine co-treated with Indomethacin co-treated with bisphenol F] results in decreased expression of APMAP mRNA (PMID 28628672)
- [INS protein co-treated with Dexamethasone co-treated with 1-Methyl-3-isobutylxanthine co-treated with Indomethacin co-treated with bisphenol A] results in increased expression of APOBEC3G mRNA (PMID 28628672)
- [INS protein co-treated with Dexamethasone co-treated with 1-Methyl-3-isobutylxanthine co-treated with Indomethacin] results in increased expression of APOC1 mRNA (PMID 28628672)
- [INS protein co-treated with Dexamethasone co-treated with 1-Methyl-3-isobutylxanthine co-treated with Indomethacin] results in increased expression of APOD mRNA (PMID 28628672)
- [INS protein co-treated with Dexamethasone co-treated with 1-Methyl-3-isobutylxanthine co-treated with Indomethacin co-treated with bisphenol A] results in increased expression of APOL3 mRNA (PMID 28628672)
- [INS protein co-treated with Dexamethasone co-treated with 1-Methyl-3-isobutylxanthine co-treated with Indomethacin co-treated with bisphenol A] results in increased expression of APOL4 mRNA (PMID 28628672)
- [INS protein co-treated with Dexamethasone co-treated with 1-Methyl-3-isobutylxanthine co-treated with Indomethacin co-treated with bisphenol A] results in increased expression of APOL6 mRNA (PMID 28628672)
- [INS protein co-treated with Dexamethasone co-treated with 1-Methyl-3-isobutylxanthine co-treated with Indomethacin co-treated with bisphenol A] results in decreased expression of APOO mRNA (PMID 28628672)
- [INS protein co-treated with Dexamethasone co-treated with 1-Methyl-3-isobutylxanthine co-treated with Indomethacin co-treated with bisphenol F] results in decreased expression of APOO mRNA (PMID 28628672)
- [INS protein co-treated with Dexamethasone co-treated with 1-Methyl-3-isobutylxanthine co-treated with Indomethacin co-treated with bisphenol A] results in decreased expression of APPL1 mRNA (PMID 28628672)
- [INS protein co-treated with Dexamethasone co-treated with 1-Methyl-3-isobutylxanthine co-treated with Indomethacin co-treated with bisphenol S] results in decreased expression of APPL1 mRNA (PMID 28628672)
- Dexamethasone promotes the reaction [AQP3 protein results in increased transport of Water] (PMID 9374739)
- Mercuric Chloride inhibits the reaction [Dexamethasone promotes the reaction [AQP3 protein results in increased transport of Water]] (PMID 9374739)
- [INS protein co-treated with Dexamethasone co-treated with 1-Methyl-3-isobutylxanthine co-treated with Indomethacin co-treated with bisphenol S] results in decreased expression of AQP7 mRNA (PMID 28628672)
- [INS protein co-treated with Dexamethasone co-treated with 1-Methyl-3-isobutylxanthine co-treated with Indomethacin] results in increased expression of AQP7 mRNA (PMID 28628672)
- [INS protein co-treated with Dexamethasone co-treated with 1-Methyl-3-isobutylxanthine co-treated with Indomethacin] results in increased expression of AQP7P2 mRNA (PMID 28628672)
- Dexamethasone inhibits the reaction [Dihydrotestosterone results in increased activity of AR protein] (PMID 28803809)
- Dexamethasone inhibits the reaction [Metribolone results in increased activity of AR protein] (PMID 18324785)
- Dexamethasone inhibits the reaction [EGF protein promotes the reaction [EGFR protein binds to ARAF protein]] (PMID 10807665)
- [INS protein co-treated with Dexamethasone co-treated with 1-Methyl-3-isobutylxanthine co-treated with Indomethacin co-treated with bisphenol A] results in increased expression of ARAF mRNA (PMID 28628672)
- Mifepristone inhibits the reaction [Dexamethasone inhibits the reaction [EGF protein promotes the reaction [EGFR protein binds to ARAF protein]]] (PMID 10807665)
- [INS protein co-treated with Dexamethasone co-treated with 1-Methyl-3-isobutylxanthine co-treated with Indomethacin co-treated with bisphenol A] results in decreased expression of AREG mRNA (PMID 28628672)
- [INS protein co-treated with Dexamethasone co-treated with 1-Methyl-3-isobutylxanthine co-treated with Indomethacin co-treated with bisphenol F] results in decreased expression of ARF1 mRNA (PMID 28628672)
- [INS protein co-treated with Dexamethasone co-treated with 1-Methyl-3-isobutylxanthine co-treated with Indomethacin co-treated with bisphenol F] results in increased expression of ARF3 mRNA (PMID 28628672)
- [INS protein co-treated with Dexamethasone co-treated with 1-Methyl-3-isobutylxanthine co-treated with Indomethacin co-treated with bisphenol A] results in decreased expression of ARGLU1 mRNA (PMID 28628672)
- [INS protein co-treated with Dexamethasone co-treated with 1-Methyl-3-isobutylxanthine co-treated with Indomethacin co-treated with bisphenol S] results in decreased expression of ARGLU1 mRNA (PMID 28628672)
- [INS protein co-treated with Dexamethasone co-treated with 1-Methyl-3-isobutylxanthine co-treated with Indomethacin co-treated with bisphenol A] results in increased expression of ARHGAP20 mRNA (PMID 28628672)
- [INS protein co-treated with Dexamethasone co-treated with 1-Methyl-3-isobutylxanthine co-treated with Indomethacin co-treated with bisphenol A] results in decreased expression of ARHGAP22 mRNA (PMID 28628672)
- [INS protein co-treated with Dexamethasone co-treated with 1-Methyl-3-isobutylxanthine co-treated with Indomethacin co-treated with bisphenol A] results in decreased expression of ARHGAP29 mRNA (PMID 28628672)
- [INS protein co-treated with Dexamethasone co-treated with 1-Methyl-3-isobutylxanthine co-treated with Indomethacin co-treated with bisphenol F] results in decreased expression of ARHGAP29 mRNA (PMID 28628672)
- [INS protein co-treated with Dexamethasone co-treated with 1-Methyl-3-isobutylxanthine co-treated with Indomethacin co-treated with bisphenol S] results in decreased expression of ARHGAP29 mRNA (PMID 28628672)
- [INS protein co-treated with Dexamethasone co-treated with 1-Methyl-3-isobutylxanthine co-treated with Indomethacin co-treated with bisphenol S] results in increased expression of ARHGAP39 mRNA (PMID 28628672)
- [INS protein co-treated with Dexamethasone co-treated with 1-Methyl-3-isobutylxanthine co-treated with Indomethacin co-treated with bisphenol S] results in increased expression of ARHGAP5-AS1 mRNA (PMID 28628672)
- [INS protein co-treated with Dexamethasone co-treated with 1-Methyl-3-isobutylxanthine co-treated with Indomethacin co-treated with bisphenol F] results in increased expression of ARHGEF1 mRNA (PMID 28628672)
- [INS protein co-treated with Dexamethasone co-treated with 1-Methyl-3-isobutylxanthine co-treated with Indomethacin co-treated with bisphenol S] results in increased expression of ARHGEF2 mRNA (PMID 28628672)
- [INS protein co-treated with Dexamethasone co-treated with 1-Methyl-3-isobutylxanthine co-treated with Indomethacin co-treated with bisphenol F] results in decreased expression of ARHGEF28 mRNA (PMID 28628672)
- [INS protein co-treated with Dexamethasone co-treated with 1-Methyl-3-isobutylxanthine co-treated with Indomethacin co-treated with bisphenol A] results in decreased expression of ARHGEF9 mRNA (PMID 28628672)
- [INS protein co-treated with Dexamethasone co-treated with 1-Methyl-3-isobutylxanthine co-treated with Indomethacin co-treated with bisphenol F] results in decreased expression of ARID2 mRNA (PMID 28628672)
- [INS protein co-treated with Dexamethasone co-treated with 1-Methyl-3-isobutylxanthine co-treated with Indomethacin co-treated with bisphenol S] results in increased expression of ARID5A mRNA (PMID 28628672)
- [INS protein co-treated with Dexamethasone co-treated with 1-Methyl-3-isobutylxanthine co-treated with Indomethacin co-treated with bisphenol A] results in decreased expression of ARIH2 mRNA (PMID 28628672)
- [INS protein co-treated with Dexamethasone co-treated with 1-Methyl-3-isobutylxanthine co-treated with Indomethacin co-treated with bisphenol S] results in decreased expression of ARIH2 mRNA (PMID 28628672)
- [INS protein co-treated with Dexamethasone co-treated with 1-Methyl-3-isobutylxanthine co-treated with Indomethacin co-treated with bisphenol A] results in increased expression of ARIH2OS mRNA (PMID 28628672)
- [INS protein co-treated with Dexamethasone co-treated with 1-Methyl-3-isobutylxanthine co-treated with Indomethacin co-treated with bisphenol A] results in decreased expression of ARL17A mRNA (PMID 28628672)
- [INS protein co-treated with Dexamethasone co-treated with 1-Methyl-3-isobutylxanthine co-treated with Indomethacin co-treated with bisphenol S] results in decreased expression of ARL17A mRNA (PMID 28628672)
- [INS protein co-treated with Dexamethasone co-treated with 1-Methyl-3-isobutylxanthine co-treated with Indomethacin co-treated with bisphenol S] results in decreased expression of ARL17B mRNA (PMID 28628672)
- [INS protein co-treated with Dexamethasone co-treated with 1-Methyl-3-isobutylxanthine co-treated with Indomethacin co-treated with bisphenol F] results in increased expression of ARL2BP mRNA (PMID 28628672)
- [INS protein co-treated with Dexamethasone co-treated with 1-Methyl-3-isobutylxanthine co-treated with Indomethacin co-treated with bisphenol F] results in increased expression of ARL6IP4 mRNA (PMID 28628672)
- [INS protein co-treated with Dexamethasone co-treated with 1-Methyl-3-isobutylxanthine co-treated with Indomethacin co-treated with bisphenol F] results in increased expression of ARL8A mRNA (PMID 28628672)
- [INS protein co-treated with Dexamethasone co-treated with 1-Methyl-3-isobutylxanthine co-treated with Indomethacin] results in decreased expression of ARMC9 mRNA (PMID 28628672)
- [INS protein co-treated with Dexamethasone co-treated with 1-Methyl-3-isobutylxanthine co-treated with Indomethacin co-treated with bisphenol A] results in increased expression of ARMCX1 mRNA (PMID 28628672)
- [INS protein co-treated with Dexamethasone co-treated with 1-Methyl-3-isobutylxanthine co-treated with Indomethacin co-treated with bisphenol A] results in decreased expression of ARNT2 mRNA (PMID 28628672)
- [INS protein co-treated with Dexamethasone co-treated with 1-Methyl-3-isobutylxanthine co-treated with Indomethacin] results in decreased expression of ARNT2 mRNA (PMID 28628672)
- [INS protein co-treated with Dexamethasone co-treated with 1-Methyl-3-isobutylxanthine co-treated with Indomethacin co-treated with bisphenol F] results in decreased expression of ARPC1B mRNA (PMID 28628672)
- [INS protein co-treated with Dexamethasone co-treated with 1-Methyl-3-isobutylxanthine co-treated with Indomethacin co-treated with bisphenol S] results in decreased expression of ARPC1B mRNA (PMID 28628672)
- [INS protein co-treated with Dexamethasone co-treated with 1-Methyl-3-isobutylxanthine co-treated with Indomethacin co-treated with bisphenol F] results in decreased expression of ARPC3 mRNA (PMID 28628672)
- [INS protein co-treated with Dexamethasone co-treated with 1-Methyl-3-isobutylxanthine co-treated with Indomethacin co-treated with bisphenol A] results in decreased expression of ARPC5 mRNA (PMID 28628672)
- [INS protein co-treated with Dexamethasone co-treated with 1-Methyl-3-isobutylxanthine co-treated with Indomethacin co-treated with bisphenol S] results in decreased expression of ARPC5 mRNA (PMID 28628672)
- [INS protein co-treated with Dexamethasone co-treated with 1-Methyl-3-isobutylxanthine co-treated with Indomethacin co-treated with bisphenol A] results in decreased expression of ARPC5L mRNA (PMID 28628672)
- [INS protein co-treated with Dexamethasone co-treated with 1-Methyl-3-isobutylxanthine co-treated with Indomethacin co-treated with bisphenol F] results in decreased expression of ARPC5L mRNA (PMID 28628672)
- [INS protein co-treated with Dexamethasone co-treated with 1-Methyl-3-isobutylxanthine co-treated with Indomethacin co-treated with bisphenol A] results in increased expression of ARRDC2 mRNA (PMID 28628672)
- [INS protein co-treated with Dexamethasone co-treated with 1-Methyl-3-isobutylxanthine co-treated with Indomethacin co-treated with bisphenol F] results in increased expression of ARRDC2 mRNA (PMID 28628672)
- [INS protein co-treated with Dexamethasone co-treated with 1-Methyl-3-isobutylxanthine co-treated with Indomethacin co-treated with bisphenol F] results in increased expression of ARSG mRNA (PMID 28628672)
- [INS protein co-treated with Dexamethasone co-treated with 1-Methyl-3-isobutylxanthine co-treated with Indomethacin co-treated with bisphenol S] results in increased expression of ARSG mRNA (PMID 28628672)
- [INS protein co-treated with Dexamethasone co-treated with 1-Methyl-3-isobutylxanthine co-treated with Indomethacin co-treated with bisphenol F] results in decreased expression of ASB7 mRNA (PMID 28628672)
- [INS protein co-treated with Dexamethasone co-treated with 1-Methyl-3-isobutylxanthine co-treated with Indomethacin co-treated with bisphenol S] results in decreased expression of ASB7 mRNA (PMID 28628672)
- [INS protein co-treated with Dexamethasone co-treated with 1-Methyl-3-isobutylxanthine co-treated with Indomethacin co-treated with bisphenol A] results in decreased expression of ASCC3 mRNA (PMID 28628672)
- [INS protein co-treated with Dexamethasone co-treated with 1-Methyl-3-isobutylxanthine co-treated with Indomethacin co-treated with bisphenol S] results in decreased expression of ASCC3 mRNA (PMID 28628672)
- [INS protein co-treated with Dexamethasone co-treated with 1-Methyl-3-isobutylxanthine co-treated with Indomethacin co-treated with bisphenol S] results in decreased expression of ASH1L-AS1 mRNA (PMID 28628672)
- [INS protein co-treated with Dexamethasone co-treated with 1-Methyl-3-isobutylxanthine co-treated with Indomethacin co-treated with bisphenol A] results in decreased expression of ASL mRNA (PMID 28628672)
- [INS protein co-treated with Dexamethasone co-treated with 1-Methyl-3-isobutylxanthine co-treated with Indomethacin co-treated with bisphenol F] results in decreased expression of ASL mRNA (PMID 28628672)
- [INS protein co-treated with Dexamethasone co-treated with 1-Methyl-3-isobutylxanthine co-treated with Indomethacin co-treated with bisphenol S] results in decreased expression of ASL mRNA (PMID 28628672)
- [INS protein co-treated with Dexamethasone co-treated with 1-Methyl-3-isobutylxanthine co-treated with Indomethacin co-treated with bisphenol F] results in decreased expression of ASMTL-AS1 mRNA (PMID 28628672)
- [INS protein co-treated with Dexamethasone co-treated with 1-Methyl-3-isobutylxanthine co-treated with Indomethacin co-treated with bisphenol S] results in decreased expression of ASMTL-AS1 mRNA (PMID 28628672)
- [INS protein co-treated with Dexamethasone co-treated with 1-Methyl-3-isobutylxanthine co-treated with Indomethacin co-treated with bisphenol A] results in increased expression of ASPA mRNA (PMID 28628672)
- [INS protein co-treated with Dexamethasone co-treated with 1-Methyl-3-isobutylxanthine co-treated with Indomethacin co-treated with bisphenol S] results in decreased expression of ASPH mRNA (PMID 28628672)
- [INS protein co-treated with Dexamethasone co-treated with 1-Methyl-3-isobutylxanthine co-treated with Indomethacin co-treated with bisphenol A] results in increased expression of ASPN mRNA (PMID 28628672)
- [INS protein co-treated with Dexamethasone co-treated with 1-Methyl-3-isobutylxanthine co-treated with Indomethacin] results in decreased expression of ASPN mRNA (PMID 28628672)
- [INS protein co-treated with Dexamethasone co-treated with 1-Methyl-3-isobutylxanthine co-treated with Indomethacin co-treated with bisphenol A] results in increased expression of ASPRV1 mRNA (PMID 28628672)
- [INS protein co-treated with Dexamethasone co-treated with 1-Methyl-3-isobutylxanthine co-treated with Indomethacin co-treated with bisphenol F] results in increased expression of ASPRV1 mRNA (PMID 28628672)
- [INS protein co-treated with Dexamethasone co-treated with 1-Methyl-3-isobutylxanthine co-treated with Indomethacin co-treated with bisphenol S] results in increased expression of ASPSCR1 mRNA (PMID 28628672)
- [INS protein co-treated with Dexamethasone co-treated with 1-Methyl-3-isobutylxanthine co-treated with Indomethacin co-treated with bisphenol A] results in decreased expression of ASRGL1 mRNA (PMID 28628672)
- [INS protein co-treated with Dexamethasone co-treated with 1-Methyl-3-isobutylxanthine co-treated with Indomethacin co-treated with bisphenol F] results in decreased expression of ASRGL1 mRNA (PMID 28628672)
- [INS protein co-treated with Dexamethasone co-treated with 1-Methyl-3-isobutylxanthine co-treated with Indomethacin co-treated with bisphenol S] results in decreased expression of ASRGL1 mRNA (PMID 28628672)
- [INS protein co-treated with Dexamethasone co-treated with 1-Methyl-3-isobutylxanthine co-treated with Indomethacin co-treated with bisphenol A] results in increased expression of ASS1P13 mRNA (PMID 28628672)
- [INS protein co-treated with Dexamethasone co-treated with 1-Methyl-3-isobutylxanthine co-treated with Indomethacin co-treated with bisphenol F] results in decreased expression of ASXL2 mRNA (PMID 28628672)
- [Ascorbic Acid co-treated with beta-glycerophosphoric acid co-treated with Dexamethasone] results in decreased expression of ATAD2 mRNA (PMID 26424790)
- [Ascorbic Acid co-treated with beta-glycerophosphoric acid co-treated with Dexamethasone] results in increased expression of ATAD2B mRNA (PMID 26424790)
- [INS protein co-treated with Dexamethasone co-treated with 1-Methyl-3-isobutylxanthine co-treated with Indomethacin co-treated with bisphenol F] results in increased expression of ATF6 mRNA (PMID 28628672)
- 5-amino-7-(cyclohexylamino)-1-ethyl-6-fluoro-4-oxo-1,4-dihydroquinoline-3-carboxylic acid inhibits the reaction [Dexamethasone results in increased expression of ATG14 protein] (PMID 33359579)
- Mifepristone inhibits the reaction [Dexamethasone results in increased expression of ATG14 protein] (PMID 33359579)
- [INS protein co-treated with Dexamethasone co-treated with 1-Methyl-3-isobutylxanthine co-treated with Indomethacin co-treated with bisphenol A] results in increased expression of ATG5 mRNA (PMID 28628672)
- [INS protein co-treated with Dexamethasone co-treated with 1-Methyl-3-isobutylxanthine co-treated with Indomethacin co-treated with bisphenol S] results in increased expression of ATG5 mRNA (PMID 28628672)
- [INS protein co-treated with Dexamethasone co-treated with 1-Methyl-3-isobutylxanthine co-treated with Indomethacin co-treated with bisphenol S] results in decreased expression of ATG7 mRNA (PMID 28628672)
- [INS protein co-treated with Dexamethasone co-treated with 1-Methyl-3-isobutylxanthine co-treated with Indomethacin co-treated with bisphenol A] results in decreased expression of ATL3 mRNA (PMID 28628672)
- [INS protein co-treated with Dexamethasone co-treated with 1-Methyl-3-isobutylxanthine co-treated with Indomethacin co-treated with bisphenol S] results in decreased expression of ATOSA mRNA (PMID 28628672)
- [INS protein co-treated with Dexamethasone co-treated with 1-Methyl-3-isobutylxanthine co-treated with Indomethacin co-treated with bisphenol S] results in increased expression of ATP13A3 mRNA (PMID 28628672)
- [INS protein co-treated with Dexamethasone co-treated with 1-Methyl-3-isobutylxanthine co-treated with Indomethacin] results in increased expression of ATP1A2 mRNA (PMID 28628672)
- [INS protein co-treated with Dexamethasone co-treated with 1-Methyl-3-isobutylxanthine co-treated with Indomethacin co-treated with bisphenol F] results in increased expression of ATP1B2 mRNA (PMID 28628672)
- [INS protein co-treated with Dexamethasone co-treated with 1-Methyl-3-isobutylxanthine co-treated with Indomethacin co-treated with bisphenol F] results in decreased expression of ATP2A2 mRNA (PMID 28628672)
- [INS protein co-treated with Dexamethasone co-treated with 1-Methyl-3-isobutylxanthine co-treated with Indomethacin co-treated with bisphenol F] results in decreased expression of ATP5F1A mRNA (PMID 28628672)
- [INS protein co-treated with Dexamethasone co-treated with 1-Methyl-3-isobutylxanthine co-treated with Indomethacin co-treated with bisphenol A] results in decreased expression of ATP5F1D mRNA (PMID 28628672)
- [INS protein co-treated with Dexamethasone co-treated with 1-Methyl-3-isobutylxanthine co-treated with Indomethacin co-treated with bisphenol S] results in increased expression of ATP5MC1P5 mRNA (PMID 28628672)
- [INS protein co-treated with Dexamethasone co-treated with 1-Methyl-3-isobutylxanthine co-treated with Indomethacin co-treated with bisphenol F] results in increased expression of ATP5MF mRNA (PMID 28628672)
- [INS protein co-treated with Dexamethasone co-treated with 1-Methyl-3-isobutylxanthine co-treated with Indomethacin co-treated with bisphenol S] results in increased expression of ATP5MF mRNA (PMID 28628672)
- [INS protein co-treated with Dexamethasone co-treated with 1-Methyl-3-isobutylxanthine co-treated with Indomethacin co-treated with bisphenol F] results in increased expression of ATP6AP1 mRNA (PMID 28628672)
- [INS protein co-treated with Dexamethasone co-treated with 1-Methyl-3-isobutylxanthine co-treated with Indomethacin co-treated with bisphenol A] results in decreased expression of ATP6AP1L mRNA (PMID 28628672)
- [INS protein co-treated with Dexamethasone co-treated with 1-Methyl-3-isobutylxanthine co-treated with Indomethacin co-treated with bisphenol F] results in decreased expression of ATP6AP1L mRNA (PMID 28628672)
- [INS protein co-treated with Dexamethasone co-treated with 1-Methyl-3-isobutylxanthine co-treated with Indomethacin co-treated with bisphenol F] results in decreased expression of ATP6V0A1 mRNA (PMID 28628672)
- [INS protein co-treated with Dexamethasone co-treated with 1-Methyl-3-isobutylxanthine co-treated with Indomethacin co-treated with bisphenol S] results in decreased expression of ATP6V0A1 mRNA (PMID 28628672)
- [INS protein co-treated with Dexamethasone co-treated with 1-Methyl-3-isobutylxanthine co-treated with Indomethacin co-treated with bisphenol F] results in increased expression of ATP6V0B mRNA (PMID 28628672)
- [INS protein co-treated with Dexamethasone co-treated with 1-Methyl-3-isobutylxanthine co-treated with Indomethacin co-treated with bisphenol F] results in increased expression of ATP6V0D1 mRNA (PMID 28628672)
- [INS protein co-treated with Dexamethasone co-treated with 1-Methyl-3-isobutylxanthine co-treated with Indomethacin co-treated with bisphenol A] results in increased expression of ATRIP mRNA (PMID 28628672)
- [INS protein co-treated with Dexamethasone co-treated with 1-Methyl-3-isobutylxanthine co-treated with Indomethacin co-treated with bisphenol A] results in decreased expression of ATXN2 mRNA (PMID 28628672)
- [INS protein co-treated with Dexamethasone co-treated with 1-Methyl-3-isobutylxanthine co-treated with Indomethacin co-treated with bisphenol S] results in decreased expression of ATXN2 mRNA (PMID 28628672)
- [INS protein co-treated with Dexamethasone co-treated with 1-Methyl-3-isobutylxanthine co-treated with Indomethacin co-treated with bisphenol A] results in increased expression of ATXN7L1 mRNA (PMID 28628672)
- [INS protein co-treated with Dexamethasone co-treated with 1-Methyl-3-isobutylxanthine co-treated with Indomethacin] results in increased expression of AZGP1 mRNA (PMID 28628672)
- [INS protein co-treated with Dexamethasone co-treated with 1-Methyl-3-isobutylxanthine co-treated with Indomethacin co-treated with bisphenol F] results in decreased expression of AZIN2 mRNA (PMID 28628672)
- [INS protein co-treated with Dexamethasone co-treated with 1-Methyl-3-isobutylxanthine co-treated with Indomethacin co-treated with bisphenol S] results in decreased expression of B3GALNT2 mRNA (PMID 28628672)
- [INS protein co-treated with Dexamethasone co-treated with 1-Methyl-3-isobutylxanthine co-treated with Indomethacin co-treated with bisphenol A] results in increased expression of B3GALT4 mRNA (PMID 28628672)
- [INS protein co-treated with Dexamethasone co-treated with 1-Methyl-3-isobutylxanthine co-treated with Indomethacin co-treated with bisphenol F] results in increased expression of B3GALT4 mRNA (PMID 28628672)
- [INS protein co-treated with Dexamethasone co-treated with 1-Methyl-3-isobutylxanthine co-treated with Indomethacin co-treated with bisphenol S] results in decreased expression of B3GALT5-AS1 mRNA (PMID 28628672)
- [INS protein co-treated with Dexamethasone co-treated with 1-Methyl-3-isobutylxanthine co-treated with Indomethacin co-treated with bisphenol F] results in increased expression of B3GNT2 mRNA (PMID 28628672)
- [INS protein co-treated with Dexamethasone co-treated with 1-Methyl-3-isobutylxanthine co-treated with Indomethacin co-treated with bisphenol A] results in decreased expression of B3GNT5 mRNA (PMID 28628672)
- [INS protein co-treated with Dexamethasone co-treated with 1-Methyl-3-isobutylxanthine co-treated with Indomethacin co-treated with bisphenol A] results in increased expression of B3GNT9 mRNA (PMID 28628672)
- [INS protein co-treated with Dexamethasone co-treated with 1-Methyl-3-isobutylxanthine co-treated with Indomethacin co-treated with bisphenol A] results in increased expression of B4GALT5 mRNA (PMID 28628672)
- [INS protein co-treated with Dexamethasone co-treated with 1-Methyl-3-isobutylxanthine co-treated with Indomethacin co-treated with bisphenol F] results in increased expression of B4GALT5 mRNA (PMID 28628672)
- [INS protein co-treated with Dexamethasone co-treated with 1-Methyl-3-isobutylxanthine co-treated with Indomethacin co-treated with bisphenol F] results in increased expression of B4GALT7 mRNA (PMID 28628672)
- [INS protein co-treated with Dexamethasone co-treated with 1-Methyl-3-isobutylxanthine co-treated with Indomethacin co-treated with bisphenol F] results in increased expression of BACC1 mRNA (PMID 28628672)
- [INS protein co-treated with Dexamethasone co-treated with 1-Methyl-3-isobutylxanthine co-treated with Indomethacin co-treated with bisphenol S] results in increased expression of BACC1 mRNA (PMID 28628672)
- [INS protein co-treated with Dexamethasone co-treated with 1-Methyl-3-isobutylxanthine co-treated with Indomethacin co-treated with bisphenol A] results in decreased expression of BAG2 mRNA (PMID 28628672)
- [INS protein co-treated with Dexamethasone co-treated with 1-Methyl-3-isobutylxanthine co-treated with Indomethacin co-treated with bisphenol A] results in increased expression of BAG4 mRNA (PMID 28628672)
- [INS protein co-treated with Dexamethasone co-treated with 1-Methyl-3-isobutylxanthine co-treated with Indomethacin co-treated with bisphenol F] results in increased expression of BAG4 mRNA (PMID 28628672)
- [INS protein co-treated with Dexamethasone co-treated with 1-Methyl-3-isobutylxanthine co-treated with Indomethacin co-treated with bisphenol S] results in increased expression of BAG4 mRNA (PMID 28628672)
- [INS protein co-treated with Dexamethasone co-treated with 1-Methyl-3-isobutylxanthine co-treated with Indomethacin co-treated with bisphenol S] results in increased expression of BAG5 mRNA (PMID 28628672)
- [INS protein co-treated with Dexamethasone co-treated with 1-Methyl-3-isobutylxanthine co-treated with Indomethacin co-treated with bisphenol A] results in decreased expression of BAIAP2L2 mRNA (PMID 28628672)
